cest-5.1, Protein C01B10.4 (Caenorhabditis elegans)
===================================================

Lipid-related gene in the LIPID MAPS Proteome Database (LMP008220). Gene ID 177429. UniProt Q17541.

Synonyms: CELE_C01B10.4
Reactome pathways: Digestion of dietary lipid; Lipid digestion, mobilization, and transport; Metabolism; Metabolism of lipids and lipoproteins
Domains: Alpha/Beta hydrolase fold; Carboxylesterase, type B